GNA11: innate immunity interactions
Curated in InnateDB. Organism: Homo sapiens.

GNA11 physically interacts with CXCR4 (physical interaction). coimmunoprecipitation, T cell, T-lymphocyte cell line, PMID 17998387
GNA11 physically interacts with PIK3CG (physical interaction). coimmunoprecipitation, T cell, T-lymphocyte cell line, PMID 17998387
GNA11 physically interacts with ZAP70 (physical interaction). coimmunoprecipitation, T cell, T-lymphocyte cell line, PMID 17998387